MNXR119433: dihydrobenzophananthridine oxidase

Reaction: dihydrochelerythrine + H(+) + O2 = chelerythrine + H2O2
Mass and charge balanced.
Compounds:
- dihydrochelerythrine (MNXM147468; chebi:140672), C21H19NO4, charge 0, SMILES COC1=C(OC)C2=C(C=C1)C1=CC=C3C=C4OCOC4=CC3=C1N(C)C2
- H(+) (MNXM1; mnx:PROTON), H, charge 1, SMILES [H+]
- O2 (MNXM735438; chebi:15379), O2, charge 0, SMILES O=O
- chelerythrine (MNXM46264; chebi:78373), C21H18NO4, charge 1, SMILES COC1=C(OC)C2=C[N+](C)=C3C4=C(C=CC3=C2C=C1)C=C1OCOC1=C4
- H2O2 (MNXM732620; chebi:16240), H2O2, charge 0, SMILES [H]OO[H]
EC numbers: 1.5.3.12 (dihydrobenzophenanthridine oxidase)

The same reaction in each source database:
- MetaCyc RXN-15542 (dihydrobenzophananthridine oxidase): dihydrochelerythrine + dioxygen + H+ => chelerythrine + hydrogen peroxide
- ModelSEED rxn40748 (dihydrobenzophananthridine oxidase): O2 + H+ + 12,13-dihydrochelerythrine = H2O2 + Chelerythrine
